Glycerophospholipid metabolism in Homo sapiens (part 2 of 2)
Subsystem of Recon3D flux-consistent model, a genome-scale metabolic model of Homo sapiens, version 3.01. It holds 165 reactions and 120 genes.

reaction | equation | compartment | EC | gene rule | PMID
Glycerol-3-Phosphate Dehydrogenase (NAD) | NAD+ + Glycerol 3-Phosphate <=> H+ + NADH + Dihydroxyacetone Phosphate | cytosol | 1.1.1.94 | GPD1 | 11385633, 7772607
Glycerol-3-Phosphate Dehydrogenase [NAD (P)+] | H+ + NADPH + Dihydroxyacetone Phosphate => NADP+ + Glycerol 3-Phosphate | cytosol | 1.1.1.94 | GPD1 | 16460752
Sn-Glycerol-3-Phosphate: (Acceptor) 2-Oxidoreductase | FAD + Glycerol 3-Phosphate => Dihydroxyacetone Phosphate + FADH2 | cytosol | 1.1.5.3 | GPD2 | -
Sn-Glycero-3-Phosphocholine Cholinephosphohydrolase | H2O + Glycerophosphocholine => H+ + Choline Phosphate + Glycerol | cytosol | 3.1.4.38 | ENPP6 | -
Choline Phosphate Cytididyltransferase | H+ + Cytidine-5'-Triphosphate + Choline Phosphate => Diphosphate + Cytidine-5'-Diphosphatecholine | cytosol | 2.7.7.15 | PCYT1A or PCYT1B | -
Diacylglycerol Cholinephosphotransferase | Cytidine-5'-Diphosphatecholine + 1,2-Diacylglycerol-Ld-Pc-Pool => H+ + Cytidine 5'-Monophosphate + Phosphatidylcholine | cytosol | 2.7.8.2 | CHPT1 or CEPT1 | 3029085, 6295501
Sphingomyelin Synthase, Formation of Sm (D18:1/14:0) | Phosphatidylcholine + N-Acylsphingosine => Diglyceride + Sm (D18:1/14:0), Sphingomyelin | cytosol | 2.7.8.27 | SGMS1 or SGMS2 | -
Diacylglycerol Phosphate Kinase (Homo Sapiens) | ATP + Diglyceride => H+ + ADP + Phosphatidate | cytosol | 2.7.1.107 | DGKI or DGKB or DGKZ or DGKH or DGKG or DGKB or DGKZ or DGKD or DGKA or DGKH or DGKE or DGKZ or DGKB or DGKD or DGKQ | -
Sphingomyelin Synthase, Formation of Sm (D18:1/21:0) | Phosphatidylcholine + N-Acylsphingosine => Diglyceride + Sm (D18:1/21:0), Sphingomyelin | cytosol | 2.7.8.27 | SGMS1 or SGMS2 | -
Sphingomyelin Synthase, Formation of Sm (D18:1/22:1) | Phosphatidylcholine + N-Acylsphingosine => Diglyceride + Sm (D18:1/22:1), Sphingomyelin | cytosol | 2.7.8.27 | SGMS1 or SGMS2 | -
Sphingomyelin Synthase, Formation of Sm (D18:1/22:0) | Phosphatidylcholine + N-Acylsphingosine => Diglyceride + Sm (D18:1/22:0), Sphingomyelin | cytosol | 2.7.8.27 | SGMS1 or SGMS2 | -
Sphingomyelin Synthase, Formation of Sm (D18:1/23:0) | Phosphatidylcholine + N-Acylsphingosine => Diglyceride + Sm (D18:1/23:0), Sphingomyelin | cytosol | 2.7.8.27 | SGMS1 or SGMS2 | -
Sphingomyelin Synthase, Formation of Sm (D18:0/24:1) | Phosphatidylcholine + N-Acylsphingosine => Diglyceride + Sm (D18:0/24:1), Sphingomyelin | cytosol | 2.7.8.27 | SGMS1 or SGMS2 | -
Sphingomyelin Synthase, Formation of Sm (D18:0/24:0) | Phosphatidylcholine + N-Acylsphingosine => Diglyceride + Sm (D18:0/24:0), Sphingomyelin | cytosol | 2.7.8.27 | SGMS1 or SGMS2 | -
Sphingomyelin Synthase, Formation of Sm (D18:0/24:0) | Phosphatidylcholine + N-Acylsphingosine => Diglyceride + Sm (D18:0/25:0), Sphingomyelin | cytosol | 2.7.8.27 | SGMS1 or SGMS2 | -
Sphingomyelin Synthase, Formation of Sm (D18:1/15:0) | Phosphatidylcholine + N-Acylsphingosine => Diglyceride + Sm (D18:1/15:0), Sphingomyelin | cytosol | 2.7.8.27 | SGMS1 or SGMS2 | -
Sphingomyelin Synthase, Formation of Sm (D18:1/16:1) | Phosphatidylcholine + N-Acylsphingosine => Diglyceride + Sm (D18:1/16:1), Sphingomyelin | cytosol | 2.7.8.27 | SGMS1 or SGMS2 | -
Sphingomyelin Synthase, Formation of Sm (D18:1/16:0) | Phosphatidylcholine + N-Acylsphingosine => Diglyceride + Sm (D18:1/16:0), Sphingomyelin | cytosol | 2.7.8.27 | SGMS1 or SGMS2 | -
Sphingomyelin Synthase, Formation of Sm (D18:1/17:0) | Phosphatidylcholine + N-Acylsphingosine => Diglyceride + Sm (D18:1/17:0), Sphingomyelin | cytosol | 2.7.8.27 | SGMS1 or SGMS2 | -
Sphingomyelin Synthase, Formation of Sm (D18:1/18:0) | Phosphatidylcholine + N-Acylsphingosine => Diglyceride + Sm (D18:1/18:0), Sphingomyelin | cytosol | 2.7.8.27 | SGMS1 or SGMS2 | -
Sphingomyelin Synthase, Formation of Sm (D18:1/18:1) | Phosphatidylcholine + N-Acylsphingosine => Diglyceride + Sm (D18:1/18:1), Sphingomyelin | cytosol | 2.7.8.27 | SGMS1 or SGMS2 | -
Sphingomyelin Synthase, Formation of Sm (D18:1/20:1) | Phosphatidylcholine + N-Acylsphingosine => Diglyceride + Sm (D18:1/20:1), Sphingomyelin | cytosol | 2.7.8.27 | SGMS1 or SGMS2 | -
Sphingomyelin Synthase, Formation of Sm (D18:1/20:0) | Phosphatidylcholine + N-Acylsphingosine => Diglyceride + Sm (D18:1/20:0), Sphingomyelin | cytosol | 2.7.8.27 | SGMS1 or SGMS2 | -
Formation of 1-Myristoylglycerophosphocholine by Phospholipase A2 | H2O + Phosphatidylcholine => H+ + R Total 2 Position + 1-Myristoylglycerophosphocholine | cytosol | 3.1.1.4 | PLA2G6 or PLA2G2A or PLA2G6 or PLA2G3 or PLA2G4A or PLA2G12A or PLA2G5 or PLA2G2F or PLA2G4B or PLA2G4E | 19570538, 18220755
Formation of 1-Oleoylglycerophosphocholine (Delta 9) by Phospholipase A2 | H2O + Phosphatidylcholine => H+ + R Total 2 Position + 1-Oleoylglycerophosphocholine (Delta 9) | cytosol | 3.1.1.4 | PLA2G6 or PLA2G2A or PLA2G6 or PLA2G3 or PLA2G4A or PLA2G12A or PLA2G5 or PLA2G2F or PLA2G4B or PLA2G4E | 19570538, 18220755
Formation of 1-Palmitoleoylglycerophosphocholine (Delta 9) by Phospholipase A2 | H2O + Phosphatidylcholine => H+ + R Total 2 Position + 1-Palmitoleoylglycerophosphocholine (Delta 9) | cytosol | 3.1.1.4 | PLA2G6 or PLA2G2A or PLA2G6 or PLA2G3 or PLA2G4A or PLA2G12A or PLA2G5 or PLA2G2F or PLA2G4B or PLA2G4E | 19570538, 18220755
Formation of 1-Palmitoylglycerophosphocholine by Phospholipase A2 | H2O + Phosphatidylcholine => H+ + R Total 2 Position + 1-Palmitoylglycerophosphocholine | cytosol | 3.1.1.4 | PLA2G6 or PLA2G2A or PLA2G6 or PLA2G3 or PLA2G4A or PLA2G12A or PLA2G5 or PLA2G2F or PLA2G4B or PLA2G4E | 19570538, 18220755
Formation of 1-Stearoylglycerophosphocholine by Phospholipase A2 | H2O + Phosphatidylcholine => H+ + R Total 2 Position + 1-Stearoylglycerophosphocholine | cytosol | 3.1.1.4 | PLA2G6 or PLA2G2A or PLA2G6 or PLA2G3 or PLA2G4A or PLA2G12A or PLA2G5 or PLA2G2F or PLA2G4B or PLA2G4E | 19570538, 18220755
Formation of 2-Linoleoylglycerophosphocholine by Phospholipase A2 | H2O + Phosphatidylcholine => H+ + R Total 2 Position + 2-Linoleoylglycerophosphocholine | cytosol | 3.1.1.4 | PLA2G6 or PLA2G2A or PLA2G6 or PLA2G3 or PLA2G4A or PLA2G12A or PLA2G5 or PLA2G2F or PLA2G4B or PLA2G4E | 19570538, 18220755
Formation of 2-Oleoylglycerophosphocholine by Phospholipase A2 | H2O + Phosphatidylcholine => H+ + R Total 2 Position + 2-Oleoylglycerophosphocholine | cytosol | 3.1.1.4 | PLA2G6 or PLA2G2A or PLA2G6 or PLA2G3 or PLA2G4A or PLA2G12A or PLA2G5 or PLA2G2F or PLA2G4B or PLA2G4E | 19570538, 18220755
Formation of 2-Palmitoylglycerophosphocholine by Phospholipase A2 | H2O + Phosphatidylcholine => H+ + R Total 2 Position + 2-Palmitoylglycerophosphocholine | cytosol | 3.1.1.4 | PLA2G6 or PLA2G2A or PLA2G6 or PLA2G3 or PLA2G4A or PLA2G12A or PLA2G5 or PLA2G2F or PLA2G4B or PLA2G4E | 19570538, 18220755
Formation of 2-Stearoylglycerophosphocholine by Phospholipase A2 | H2O + Phosphatidylcholine => H+ + R Total 2 Position + 2-Stearoylglycerophosphocholine | cytosol | 3.1.1.4 | PLA2G6 or PLA2G2A or PLA2G6 or PLA2G3 or PLA2G4A or PLA2G12A or PLA2G5 or PLA2G2F or PLA2G4B or PLA2G4E | 19570538, 18220755
Formation of 1-Pentadecanoylglycerophosphocholine, Sn1-Lpc (15:0) by Phospholipase A2 | H2O + Phosphatidylcholine => H+ + R Total 2 Position + 1-Pentadecanoylglycerophosphocholine, Sn1-Lpc (15:0) | cytosol | 3.1.1.4 | PLA2G6 or PLA2G2A or PLA2G6 or PLA2G3 or PLA2G4A or PLA2G12A or PLA2G5 or PLA2G2F or PLA2G4B or PLA2G4E | 19570538, 18220755
Formation of 1-Arachidonoyl-Glycero-3-Phosphocholine by Phospholipase A2 | H2O + Phosphatidylcholine => H+ + R Total 2 Position + 1-Arachidonoyl-Glycero-3-Phosphocholine | cytosol | 3.1.1.4 | PLA2G6 or PLA2G2A or PLA2G6 or PLA2G3 or PLA2G4A or PLA2G12A or PLA2G5 or PLA2G2F or PLA2G4B or PLA2G4E | 19570538, 18220755
Formation of 1-Octadeca-Trienoylglycerophosphocholine, Sn1-Lpc (18:3, Delta 9, 12, 15) by Phospholipase A2 | H2O + Phosphatidylcholine => H+ + R Total 2 Position + 1-Octadeca-Trienoylglycerophosphocholine, Sn1-Lpc (18:3, Delta 9, 12, 15) | cytosol | 3.1.1.4 | PLA2G6 or PLA2G2A or PLA2G6 or PLA2G3 or PLA2G4A or PLA2G12A or PLA2G5 or PLA2G2F or PLA2G4B or PLA2G4E | 19570538, 18220755
Formation of 1-Octadeca-Trienoylglycerophosphocholine, Sn1-Lpc (18:3, Delta 6, 9, 12) by Phospholipase A2 | H2O + Phosphatidylcholine => H+ + R Total 2 Position + 1-Octadeca-Trienoylglycerophosphocholine, Sn1-Lpc (18:3, Delta 6, 9, 12) | cytosol | 3.1.1.4 | PLA2G6 or PLA2G2A or PLA2G6 or PLA2G3 or PLA2G4A or PLA2G12A or PLA2G5 or PLA2G2F or PLA2G4B or PLA2G4E | 19570538, 18220755
Formation of 1-NoNADecanoylglycerophosphocholine, Sn1-Lpc (19:0) by Phospholipase A2 | H2O + Phosphatidylcholine => H+ + R Total 2 Position + 1-Nonadecanoylglycerophosphocholine, Sn1-Lpc (19:0) | cytosol | 3.1.1.4 | PLA2G6 or PLA2G2A or PLA2G6 or PLA2G3 or PLA2G4A or PLA2G12A or PLA2G5 or PLA2G2F or PLA2G4B or PLA2G4E | 19570538, 18220755
Formation of 1-Eicosenoylglycerophosphocholine (Delta 11) , Sn1-Lpc (20:1) by Phospholipase A2 | H2O + Phosphatidylcholine => H+ + R Total 2 Position + 1-Eicosenoylglycerophosphocholine (Delta 11) ,Sn1-Lpc (20:1) | cytosol | 3.1.1.4 | PLA2G6 or PLA2G2A or PLA2G6 or PLA2G3 or PLA2G4A or PLA2G12A or PLA2G5 or PLA2G2F or PLA2G4B or PLA2G4E | 19570538, 18220755
Formation of 1-Eicosatetraenoylglycerophosphocholine (Delta 8, 11, 14, 17), Sn1-Lpc (20:4) by Phospholipase A2 | H2O + Phosphatidylcholine => H+ + R Total 2 Position + 1-Eicosatetraenoylglycerophosphocholine (Delta 8, 11, 14, 17), Sn1-Lpc (20:4) | cytosol | 3.1.1.4 | PLA2G6 or PLA2G2A or PLA2G6 or PLA2G3 or PLA2G4A or PLA2G12A or PLA2G5 or PLA2G2F or PLA2G4B or PLA2G4E | 19570538, 18220755
Formation of 1-Eicosapentenoylglycerophosphocholine (Delta 5, 8, 11, 14, 17), Sn1-Lpc (20:5) by Phospholipase A2 | H2O + Phosphatidylcholine => H+ + R Total 2 Position + 1-Eicosapentenoylglycerophosphocholine (Delta 5, 8, 11, 14, 17), Sn1-Lpc (20:5) | cytosol | 3.1.1.4 | PLA2G6 or PLA2G2A or PLA2G6 or PLA2G3 or PLA2G4A or PLA2G12A or PLA2G5 or PLA2G2F or PLA2G4B or PLA2G4E | 19570538, 18220755
Formation of 1-Docosatetraenoylglycerophosphocholine (Delta 7, 10, 13, 16), Sn1-Lpc (22:4) by Phospholipase A2 | H2O + Phosphatidylcholine => H+ + R Total 2 Position + 1-Docosatetraenoylglycerophosphocholine (Delta 7, 10, 13, 16), Sn1-Lpc (22:4) | cytosol | 3.1.1.4 | PLA2G6 or PLA2G2A or PLA2G6 or PLA2G3 or PLA2G4A or PLA2G12A or PLA2G5 or PLA2G2F or PLA2G4B or PLA2G4E | 19570538, 18220755
Formation of 1-Docosapentenoylglycerophosphocholine (Delta 7, 10, 13, 16, 19), Sn1-Lpc (22:5)-W3 by Phospholipase A2 | H2O + Phosphatidylcholine => H+ + R Total 2 Position + 1-Docosapentenoylglycerophosphocholine (Delta 7, 10, 13, 16, 19), Sn1-Lpc (22:5)-W3 | cytosol | 3.1.1.4 | PLA2G6 or PLA2G2A or PLA2G6 or PLA2G3 or PLA2G4A or PLA2G12A or PLA2G5 or PLA2G2F or PLA2G4B or PLA2G4E | 19570538, 18220755
Formation of 1-Docosapentenoylglycerophosphocholine (Delta 4, 7, 10, 13, 16), Sn1-Lpc (22:5)-W6 by Phospholipase A2 | H2O + Phosphatidylcholine => H+ + R Total 2 Position + 1-Docosapentenoylglycerophosphocholine (Delta 4, 7, 10, 13, 16), Sn1-Lpc (22:5)-W6 | cytosol | 3.1.1.4 | PLA2G6 or PLA2G2A or PLA2G6 or PLA2G3 or PLA2G4A or PLA2G12A or PLA2G5 or PLA2G2F or PLA2G4B or PLA2G4E | 19570538, 18220755
Formation of 1-Docosahexenoylglycerophosphocholine (Delta 4, 7, 10, 13, 16, 19), Sn1-Lpc (22:6) by Phospholipase A2 | H2O + Phosphatidylcholine => H+ + R Total 2 Position + 1-Docosahexenoylglycerophosphocholine (Delta 4, 7, 10, 13, 16, 19), Sn1-Lpc (22:6) | cytosol | 3.1.1.4 | PLA2G6 or PLA2G2A or PLA2G6 or PLA2G3 or PLA2G4A or PLA2G12A or PLA2G5 or PLA2G2F or PLA2G4B or PLA2G4E | 19570538, 18220755
Formation of 1-Dihomo-Linolenoylglycerophosphocholine (20:3, Delta 8, 11, 14), Lysopc A C20:3 by Phospholipase A2 | H2O + Phosphatidylcholine => H+ + R Total 2 Position + 1-Dihomo-Linolenoylglycerophosphocholine (20:3, Delta 8, 11, 14), Lysopc A C20:3 | cytosol | 3.1.1.4 | PLA2G6 or PLA2G2A or PLA2G6 or PLA2G3 or PLA2G4A or PLA2G12A or PLA2G5 or PLA2G2F or PLA2G4B or PLA2G4E | 19570538, 18220755
Formation of 1-Lignocericylglycerophosphocholine (24:0), Lysopc A C24 by Phospholipase A2 | H2O + Phosphatidylcholine => H+ + R Total 2 Position + 1-Lignocericylglycerophosphocholine (24:0), Lysopc A C24 | cytosol | 3.1.1.4 | PLA2G6 or PLA2G2A or PLA2G6 or PLA2G3 or PLA2G4A or PLA2G12A or PLA2G5 or PLA2G2F or PLA2G4B or PLA2G4E | 19570538, 18220755
Formation of Lysopc A C26:1 (Delta 5) by Phospholipase A2 | H2O + Phosphatidylcholine => H+ + R Total 2 Position + Lysopc A C26:1 (Delta 5) | cytosol | 3.1.1.4 | PLA2G6 or PLA2G2A or PLA2G6 or PLA2G3 or PLA2G4A or PLA2G12A or PLA2G5 or PLA2G2F or PLA2G4B or PLA2G4E | 19570538, 18220755
Formation of Lysopc A C28:1 (Delta 5) by Phospholipase A2 | H2O + Phosphatidylcholine => H+ + R Total 2 Position + Lysopc A C28:1 (Delta 5) | cytosol | 3.1.1.4 | PLA2G6 or PLA2G2A or PLA2G6 or PLA2G3 or PLA2G4A or PLA2G12A or PLA2G5 or PLA2G2F or PLA2G4B or PLA2G4E | 19570538, 18220755
Formation of Lysopc A C28:0 by Phospholipase A2 | H2O + Phosphatidylcholine => H+ + R Total 2 Position + Lysopc A C28:0 | cytosol | 3.1.1.4 | PLA2G6 or PLA2G2A or PLA2G6 or PLA2G3 or PLA2G4A or PLA2G12A or PLA2G5 or PLA2G2F or PLA2G4B or PLA2G4E | 19570538, 18220755
Formation of 1-Docosahexaenoylglycerophosphocholine by Phospholipase A2 | H2O + Phosphatidylcholine => H+ + R Total 2 Position + 1-Docosahexaenoylglycerophosphocholine | cytosol | 3.1.1.4 | PLA2G6 or PLA2G2A or PLA2G6 or PLA2G3 or PLA2G4A or PLA2G12A or PLA2G5 or PLA2G2F or PLA2G4B or PLA2G4E | 19570538, 18220755
Formation of 1-Eicosadienoylglycerophosphocholine (Delta 11, 14) by Phospholipase A2 | H2O + Phosphatidylcholine => H+ + R Total 2 Position + 1-Eicosadienoylglycerophosphocholine (Delta 11,14) | cytosol | 3.1.1.4 | PLA2G6 or PLA2G2A or PLA2G6 or PLA2G3 or PLA2G4A or PLA2G12A or PLA2G5 or PLA2G2F or PLA2G4B or PLA2G4E | 19570538, 18220755
Formation of 1-Eicosatrienoylglycerophosphocholine (Delta 11, 14, 17) by Phospholipase A2 | H2O + Phosphatidylcholine => H+ + R Total 2 Position + 1-Eicosatrienoylglycerophosphocholine (Delta 11, 14, 17) | cytosol | 3.1.1.4 | PLA2G6 or PLA2G2A or PLA2G6 or PLA2G3 or PLA2G4A or PLA2G12A or PLA2G5 or PLA2G2F or PLA2G4B or PLA2G4E | 19570538, 18220755
Formation of 1-Heptadecanoylglycerophosphocholine by Phospholipase A2 | H2O + Phosphatidylcholine => H+ + R Total 2 Position + 1-Heptadecanoylglycerophosphocholine | cytosol | 3.1.1.4 | PLA2G6 or PLA2G2A or PLA2G6 or PLA2G3 or PLA2G4A or PLA2G12A or PLA2G5 or PLA2G2F or PLA2G4B or PLA2G4E | 19570538, 18220755
Formation of 1-Linoleoylglycerophosphocholine (Delta 9, 12) by Phospholipase A2 | H2O + Phosphatidylcholine => H+ + R Total 2 Position + 1-Linoleoylglycerophosphocholine (Delta 9,12) | cytosol | 3.1.1.4 | PLA2G6 or PLA2G2A or PLA2G6 or PLA2G3 or PLA2G4A or PLA2G12A or PLA2G5 or PLA2G2F or PLA2G4B or PLA2G4E | 19570538, 18220755
Phospholipase D | H2O + Phosphatidylcholine => H+ + Choline + Phosphatidate-Ld-Pc-Pool | cytosol | 3.1.4.4 | PLD1 or PLD3 or PLD2 or PLD4 or PLD6 | 10425394, 10818442, 1869526
Phosphatidate Phosphatase | H2O + Phosphatidate-Ld-Pc-Pool => Orthophosphate + 1,2-Diacylglycerol-Ld-Pc-Pool | cytosol | 3.1.3.4 | PLPP1 or LPIN2 or PLPPR2 or PLPPR4 or PLPPR3 or LPIN3 or LPIN1 or PLPP2 or PLPP5 or PLPP3 or PLPP4 | 8403799, 9370313
Phosphatidylcholine:Sterol O-Acyltransferase | Phosphatidylcholine + Cholesterol => 1-Acyl-Sn-Glycero-3-Phosphocholine + Cholesterol Ester | cytosol | 2.3.1.43 | LCAT | 4335615, 4340992, 9829992
Glycerol:NADP+ Oxidoreductase | NADP+ + Glycerol => H+ + NADPH + D-Glyceraldehyde | cytosol | 1.1.1.72 | AKR1B1 or AKR1A1 | 11716357, 6753936, 6815419, 8916913, 9693960
Glycerol Kinase | ATP + Glycerol => H+ + ADP + Glycerol 3-Phosphate | cytosol | 2.7.1.30 | GK or GK2 or GK or GK3 | -
Ethanolamine-Phosphate Phospho-Lyase (Deaminating) | H2O + Ethanolamine Phosphate => Ammonium + Orthophosphate + Acetaldehyde | cytosol | 4.2.3.2 | ETNPPL | 5498429
Sphinganine-1-Phosphate Pamlmitaldehyde-Lyase Sphingolipid Metabolism | Ethanolamine Phosphate + Hexadecanal => (2S,3R)-2-Azaniumyl-3-Hydroxyoctadecyl Phosphate | cytosol | 4.1.2.27 | SGPL1 | 11018465, 2061324, 5432798
Phospholipase D | H2O + Phosphatidylserine => H+ + Phosphatidate + L-Serine | cytosol | 3.1.4.4 | PLD2 | 11182251
Psdm_Hsc | H+ + Phosphatidylserine => CO2 + Phosphatidylethanolamine | cytosol | 3.2.1.18 | - | 22041191
Platelet-Activating Factor Acetylhydrolase | H2O + 1-Alkyl 2-Acteylglycerol 3-Phosphocholine => H+ + Acetate + 1-Alkyl 2-Lysoglycerol 3-Phosphocholine | cytosol | 3.1.1.47 | (PAFAH2) or (PAFAH1B2 and PAFAH1B3) or (PAFAH1B2 and PAFAH1B3 and PAFAH1B1) | 7669037, 8028668, 8955149
Alkyl Glycerol Phosphocholine Acetyl Transferase | Acetyl Coenzyme A + 1-Alkyl 2-Lysoglycerol 3-Phosphocholine => CoA + 1-Alkyl 2-Acteylglycerol 3-Phosphocholine | cytosol | - | - | -
Phospholipase A2 | H2O + Phosphatidylcholine => H+ + 1-Acyl-Sn-Glycero-3-Phosphocholine + R Total 2 Position | extracellular space | 3.1.1.4 | PLA2G5 or PLA2G1B or PLA2G12A or PLA2G2F or PLA2G2D or PLA2G2A or PLA2G10 or PLA2G2E | 10455175, 10681567, 11031251, 11112443, 8300559, 9188469, 9272153, 9886417
Formation of IDL | 4 Cholesterol + 4 Triglyceride + 0.5 ApoB100 + 0.5 ApoE => Intermediate Density Lipoprotein | extracellular space | - | - | -
Degradation of IDL | 4 H2O + Intermediate Density Lipoprotein => 4 Cholesterol + 4 R Total + 4 R Total 2 Position + 4 R Total 3 Position + 4 Glycerol + 0.5 ApoB100 + 0.5 ApoE | extracellular space | - | - | -
Formation of LDL | 5 Cholesterol + 2 Phosphatidylcholine + Triglyceride + 2 ApoB100 => Low Density Lipoprotein | extracellular space | - | - | -
Degradation of LDL | H2O + Low Density Lipoprotein => 5 Cholesterol + 2 Phosphatidylcholine + R Total + R Total 2 Position + R Total 3 Position + Glycerol + 2 ApoB100 | extracellular space | - | - | -
Formation of HDL | 2 Cholesterol + 2 Phosphatidylcholine + Triglyceride + Apoa1 + ApoC1 + ApoC2 + ApoC3 + ApoE => High Density Lipoprotein | extracellular space | - | - | -
Degradation of HDL | H2O + High Density Lipoprotein => 2 Cholesterol + 2 Phosphatidylcholine + R Total + R Total 2 Position + R Total 3 Position + Glycerol + Apoa1 + ApoC1 + ApoC2 + ApoC3 + ApoE | extracellular space | - | - | -
1-Acylglycerol-3-Phosphate O-Acyltransferase | Acyl Coenzyme A-Ld-Sm-Pool + 1-Acylglycerol-3P-Ld-Sm-Pool => CoA + Phosphatidate-Ld-Sm-Pool | cytosol | 2.3.1.51 | ABHD5 or AGPAT4 or MBOAT2 or AGPAT5 or AGPAT3 or AGPAT2 or MBOAT1 or LCLAT1 or AGPAT1 or AGPAT1 or AGPAT1 or AGPAT1 or AGPAT1 or AGPAT1 or AGPAT1 | 16620771
Phosphatidate Phosphatase | H2O + Phosphatidate-Ld-Sm-Pool => Orthophosphate + 1,2-Diacylglycerol-Ld-Sm-Pool | cytosol | 3.1.3.4 | PLPP1 or LPIN2 or PLPPR2 or PLPPR4 or PLPPR3 or LPIN3 or LPIN1 or PLPP2 or PLPP5 or PLPP3 or PLPP4 | 8403799, 9370313
Triacylglycerol Lipase | H2O + 1,2-Diacylglycerol-Ld-Sm-Pool => 1-Acylglycerol-Ld-Sm-Pool + Fatty-Acid-Ld-Sm-Pool | cytosol | 3.1.1.3 | PNPLA4 or LIPE or PNPLA3 or LIPG or AADAC or DAGLA or DAGLB or PNLIPRP2 or LIPC or CEL or PNLIP or PNPLA2 or LIPF or PNLIPRP1 or PNLIPRP3 | 11812220, 15224187
Acylglycerol Kinase | ATP + 1-Acylglycerol-Ld-Sm-Pool => H+ + ADP + 1-Acylglycerol-3P-Ld-Sm-Pool | cytosol | 2.7.1.94 | AGK | -